Candidate Homo sapiens genes, from OCR of the figure and alias matching: LPA, RHOA, CTNNB1

Caption: Schematic diagram of the expected function of ATX-LPA6-Gα13-ROCK axis in CVP formationLPA produced by ATX activates the LPA6 receptor on endothelial cells, which induces actin stress fiber formation via Gα13, RhoA, and ROCK pathway. Actin stress fiber formation is then stimulated and contributes to (1) activation of Yap transcription factor leading to sprouting angiogenesis via β-catenin and Notch signaling pathways, (2) generation of contractile forces on ECs in developing plexus vessels leading to vessel subdivision and separation.
Paper: An ATX-LPA6-Gα13-ROCK axis shapes and maintains caudal vein plexus in zebrafish. Ryohei Okasato, et al. iScience. 2021 Nov 19;24(11):103254. PMC8564058, F9
Pathway figure: An ATX-LPA6-GA13-ROCK axis shapes and maintains caudal vein plexus in zebrafish
